Organism: Rattus norvegicus
Source: Phospho.ELM

Substrates and sites (1):
- H3f3b (H3.3 histone B): S29 KQLATKAARKSAPSTGGVKKP; PMID 11278789

Kinase or kinase group: MAPK9 (mitogen-activated protein kinase 9)
